MNXR126124: ATP:anthranilate N-adenylyltransferase

Reaction: diphosphate + N-adenylylanthranilic acid = anthranilate + 2 H(+) + ATP
Mass and charge balanced.
Compounds:
- diphosphate (MNXM11; chebi:33019), HO7P2, charge -3, SMILES [H]OP(=O)([O-])OP(=O)([O-])[O-]
- N-adenylylanthranilic acid (MNXM4718; chebi:17469), C17H19N6O8P, charge 0, SMILES NC1=NC=NC2=C1N=CN2[C@@H]1O[C@H](COP(=O)(O)NC2=C(C(=O)O)C=CC=C2)[C@@H](O)[C@H]1O
- anthranilate (MNXM188; chebi:16567), C7H6NO2, charge -1, SMILES NC1=C(C(=O)[O-])C=CC=C1
- H(+) (MNXM1; mnx:PROTON), H, charge 1, SMILES [H+]
- ATP (MNXM3; chebi:30616), C10H12N5O13P3, charge -4, SMILES NC1=NC=NC2=C1N=CN2[C@@H]1O[C@H](COP(=O)([O-])OP(=O)([O-])OP(=O)([O-])[O-])[C@@H](O)[C@H]1O
EC numbers: 2.7.7.55 (Transferred entry: 6.3.2.40)

The same reaction in each source database:
- ModelSEED rxn00721 (ATP:anthranilate N-adenylyltransferase; R00979; anthranilate adenylyltransferase; anthranilic acid adenylyltransferase): ATP + Anthranilate = PPi + H+ + N-Adenylylanthranilate
